Pathway figure: Enzymes of the central metabolism with the biosynthetic pathway of l-valine in C
Paper: Corynebacterium glutamicum Tailored for Efficient Isobutanol Production   . Bastian Blombach, et al. Appl Environ Microbiol. 2011 May;77(10):3300-3310. PMC3126470, F1
Candidate Homo sapiens genes, from OCR of the figure and alias matching: ADH1A, PAEP, ADH1B, ADH6, LDHA, GAPDH, ADH1C, PTCRA, A4GALT, PCK2, ADHFE1, ADH5, ADH4, SDHB, ADH7

Caption: Enzymes of the central metabolism with the biosynthetic pathway of l-valine in C. glutamicum and the synthetic pathway from ketoisovalerate to isobutanol. Abbreviations: Adh, alcohol dehydrogenase; AHAIR, acetohydroxyacid isomeroreductase; AHAS, acetohydroxyacid synthase; AK, acetate kinase; DHAD, dihydroxyacid dehydratase; FUM, fumarase; GAPDH, glyceraldehyde-3-phosphate dehydrogenase; KIVD, 2-ketoacid decarboxylase from L. lactis; LdhA, l-lactate dehydrogenase; MalE, malic enzyme; Mdh, malate dehydrogenase; MQO, malate:quinone oxidoreductase; PCx, pyruvate carboxylase; PDHC, pyruvate dehydrogenase complex; PEP, phosphoenolpyruvate; PEPCk, PEP carboxykinase; PEPCx, PEP carboxylase; PK, pyruvate kinase; PntAB, membrane bound transhydrogenase from E. coli; PTA, phosphotransacetylase; PQO, pyruvate:quinone oxidoreductase; SDH, succinate dehydrogenase; TA, transaminase B; TCA, tricarboxylic acid.
